MNXR182815: TrnRxn_cpd30659

Reaction: 4-oxopentanoate [side 1] = 4-oxopentanoate [side 2]
Mass and charge balanced. Transport between compartments.
Compounds:
- 4-oxopentanoate (MNXM37702; chebi:39150), C5H7O3, charge -1, SMILES CC(=O)CCC(=O)[O-]

The same reaction in each source database:
- ModelSEED rxn39212 (TrnRxn_cpd30659): 4-oxopentanoic acid [inside] = 4-oxopentanoic acid [outside]
